# secretion
Organism: Homo sapiens
Source: GO Intercell, mainclass

Members (866):
- A0A2R8YE69, AACS, ABAT, ABCA1, ABCA12, ABCC4, ABCC8, ABCG1, ACHE, ACSL4, ACVR1C, ACVR2B, ADAM17, ADAM8, ADAM9, ADCY5, ADCY8, ADCYAP1, ADGRE2, ADIPOQ, ADORA1, ADORA2A, ADORA2B, ADORA3, ADRA2A, ADRA2B, ADRA2C, ADTRP, AGT, AGTR1, AIMP1, ALOX5, ANG, ANK1, ANKRD1, ANXA1, ANXA2, ANXA3, AP1B1, AP1G1, AP1M2, AP1S1, APBA1, APBB1, APBB3, APLN, APOE, APOLD1, AQP1, ARF6
- ARFGAP3, ARFGEF1, ARFGEF2, ARFIP1, ARHGAP44, ARL4D, ARL8B, ASIC1, ATP13A2, ATP2A2, ATP9A, AVP, AVPR1A, AXL, B3GLCT, BAD, BAIAP3, BCR, BEST1, BGLAP, BICD1, BLK, BLOC1S3, BLOC1S6, BMAL1, BMP2, BMP6, BMP8A, BRAF, BRSK1, BRSK2, BTK, C1QTNF1, C1QTNF12, C1QTNF3, C1QTNF5, C2CD2L, CACNA1B, CACNB4, CADPS, CADPS2, CALM3, CAMK2A, CAMK2G, CAMP, CANX, CAPN10, CARTPT, CASK, CASP1
- CASP4, CASR, CAVIN1, CBARP, CBL, CBLN1, CBLN4, CCDC186, CCKAR, CCL3, CCL5, CCL8, CCN3, CCR1, CCR2, CD177, CD200, CD2AP, CD300A, CD33, CD38, CD84, CDK16, CDK5, CDK5R2, CEACAM1, CELA2A, CFTR, CGA, CHD7, CHGA, CHMP2A, CHMP3, CHMP6, CHRM3, CHRNA3, CHRNA4, CHRNA6, CHRNB2, CHRNB4, CKLF, CLASP1, CLASP2, CLNK, CLOCK, CLTRN, COMP, COMT, COPG1, COPG2
- COPS5, CORO1A, CPE, CPLANE2, CPLX1, CPLX2, CPLX3, CPLX4, CPT1A, CREB1, CREB3L1, CRH, CRHBP, CRHR1, CRY1, CRY2, CSPG5, CTAGE1, CTAGE15, CTAGE4, CTAGE6, CTAGE8, CTAGE9, CXCL12, CYB5R4, CYP19A1, CYP51A1, DAB2, DNAJC1, DNAJC5, DNM1L, DOC2A, DOC2B, DPH3, DRD2, DRD3, DRD4, DTNBP1, DVL1, DYNLL1, DYSF, EDN1, EDN3, EDNRB, EFNA5, EFR3A, EIPR1, ENSA, ENY2, EPHA5
- EQTN, ERC2, ERP29, EXOC1, EXOC2, EXOC3, EXOC3L1, EXOC3L2, EXOC3L4, EXOC4, EXOC5, EXOC6, EXOC6B, EXOC7, EXOC8, EXPH5, F2, F2R, F2RL1, F2RL2, FAM3A, FAM3B, FAM3D, FBXL20, FBXO45, FCER1A, FCER1G, FCGR2B, FCGR3A, FER1L5, FERRY3, FES, FFAR1, FFAR2, FFAR3, FFAR4, FGA, FGB, FGF10, FGF20, FGF23, FGF7, FGFR1, FGG, FGR, FKBP1B, FMR1, FOXA2, FOXD1, FOXF1
- FOXL2, FOXO1, FRMD4A, FURIN, FUT10, FUT11, FZD4, G6PC2, GAB2, GABBR1, GAL, GALR1, GATA1, GATA2, GATA3, GCG, GCK, GDF9, GDNF, GGCX, GHRH, GHRHR, GHRL, GHSR, GIP, GIPC1, GIPR, GIT1, GJA1, GJA5, GLP1R, GLUD1, GNA11, GNAI1, GNAI2, GNAO1, GNAT1, GNAZ, GNPTAB, GNRHR, GOLPH3, GOLPH3L, GPER1, GPLD1, GPR119, GPR151, GPR158, GPR15LG, GPR27, GPR68
- GPRC6A, GRIK5, GRK2, GRM2, GRM7, GRP, GRXCR1, GSDMD, GZMB, HADH, HAP1, HCAR2, HCK, HCRT, HFE, HGS, HIF1A, HLA-DRB1, HLA-F, HMGA2, HMGCR, HNF1A, HNF1B, HNF4A, HPS6, HTR1A, HTR1B, HTR2A, HTR2C, HYAL3, IDH2, IER3IP1, IFNG, IGF1, IL11, IL12A, IL12B, IL13, IL13RA2, IL1A, IL1B, IL1RAPL1, IL1RN, IL4R, IL6, ILDR1, ILDR2, INHA, INHBA, INHBB
- INS, IRS1, IRS2, ISL1, ITGAM, ITGB2, ITPR1, ITSN1, JAGN1, JAK2, KCNA2, KCNA5, KCNB1, KCNJ11, KCNJ8, KCNK1, KCNK16, KCNK2, KCNK9, KCNMB4, KCNN4, KCNQ1, KCNQ3, KDM5B, KISS1, KISS1R, KIT, KLF7, KLRC2, KLRF2, KMO, KPNA4, KRT20, LAMP1, LAT, LAT2, LEP, LGALS9, LGI3, LIF, LILRB1, LIN7A, LIN7B, LIN7C, LLGL1, LLGL2, LMF1, LRP5, LRRC8A, LRRK2
- LTBP2, LTBP4, LYN, M6PR, MAFA, MC4R, MCTP1, MCTP2, MCU, MECP2, MEF2C, MERTK, MIA2, MIA3, MICAL1, MICAL3, MICU3, MIDN, MIF, MILR1, MLXIPL, MON1A, MPC2, MRGPRX2, MTNR1B, MTTP, MYB, MYH10, MYH9, MYO18A, MYO1G, MYOF, MYOM1, MYRIP, NADK, NAGPA, NAPA, NAPB, NCKAP1L, NDUFAF2, NECAB3, NEK7, NEO1, NEUROD1, NF1, NGF, NIBAN2, NKD2, NKG7, NKX3-1
- NKX6-1, NLGN1, NLGN2, NLRP3, NLRP5, NLRP6, NMB, NMU, NNAT, NOS2, NOTCH1, NPFF, NPVF, NPY, NPY2R, NPY5R, NR0B2, NR1D1, NR1H2, NR1H3, NR1H4, NR4A3, NSF, NTRK2, NTSR1, OLFM2, OPRK1, OPRM1, OR51E2, ORAI1, OSBP, OSBPL2, OSM, OTOF, OXCT1, OXT, P2RX1, P2RX4, P2RX7, P2RY1, P3H1, PAFAH1B1, PAK1, PARD6A, PARK7, PASK, PAX8, PCK2, PCLO, PCSK5
- PCSK6, PDCD6IP, PDE8B, PDIA4, PDPK1, PDX1, PER2, PFKFB2, PFKL, PFKM, PFN2, PHPT1, PIANP, PICK1, PIK3C2A, PIK3CD, PIK3CG, PIM3, PINK1, PIP5K1C, PLA2G10, PLA2G1B, PLA2G3, PLA2G4A, PLA2G6, PLCB1, PLEK, PNKD, POMC, PORCN, PPARD, PPARG, PPFIA2, PPFIA3, PPIA, PPID, PPP3CA, PPP3CB, PPY, PRAM1, PREPL, PRF1, PRICKLE1, PRKACA, PRKAR1A, PRKCA, PRKCB, PRKCE, PRKCG, PRKD1
- PRKG1, PRKN, PRRT2, PRSS12, PSEN1, PSMD9, PTGDR, PTGDS, PTGES, PTGS2, PTPN11, PTPN23, PTPRN, PTPRN2, RAB10, RAB11A, RAB11B, RAB11FIP1, RAB11FIP2, RAB11FIP3, RAB11FIP5, RAB12, RAB13, RAB15, RAB1A, RAB21, RAB25, RAB26, RAB27A, RAB27B, RAB2B, RAB31, RAB33B, RAB37, RAB3A, RAB3B, RAB3C, RAB3D, RAB3GAP1, RAB40A, RAB40AL, RAB40B, RAB40C, RAB44, RAB5A, RAB7A, RAB8A, RAB8B, RAB9A, RABEPK
- RABGEF1, RAC1, RAC2, RAF1, RALA, RALB, RAP1A, RAP1B, RAP1BL, RAP1GDS1, RAPGEF3, RAPGEF4, RASGRP1, RASL10B, RBM4, RBP4, RCN3, REN, REST, RETN, RFX3, RFX6, RGCC, RHBDD3, RHBDF1, RHBDF2, RIC1, RIMS1, RIMS2, RIMS3, RIMS4, RPH3A, RPH3AL, RSAD2, RUFY4, S100A10, S100A13, SAA1, SACM1L, SCAMP1, SCAMP2, SCAMP3, SCAMP4, SCAMP5, SCG2, SCG5, SCIN, SCN11A, SCRIB, SCRN1
- SCT, SDC1, SDC4, SDCBP, SDF4, SDHD, SEC24A, SEL1L, SELENOM, SELENOT, SEPTIN1, SEPTIN4, SEPTIN5, SERGEF, SERP1, SERPINE2, SIDT2, SIRT3, SIRT4, SIRT6, SLC12A2, SLC16A1, SLC16A10, SLC16A2, SLC18A2, SLC18A3, SLC1A5, SLC25A22, SLC2A2, SLC30A1, SLC30A8, SLC38A2, SLC38A3, SLC44A4, SLC4A8, SLC6A4, SLC6A9, SLC8B1, SLC9B2, SMAD2, SMAD4, SMCR8, SMPD3, SNAP23, SNAP25, SNAP29, SNAP47, SNAPIN, SNCA, SNCAIP
- SNCG, SNF8, SNPH, SNX19, SNX4, SNX6, SOX11, SOX4, SPHK2, SPI1, SPP1, SRCIN1, SREBF1, SRI, SSTR5, STAM, STEAP2, STEAP3, STX11, STX17, STX19, STX1A, STX1B, STX2, STX3, STX4, STXBP1, STXBP2, STXBP3, STXBP4, STXBP5, STXBP5L, STXBP6, SUCNR1, SV2A, SV2B, SV2C, SVBP, SYBU, SYCN, SYK, SYN1, SYN2, SYNGR1, SYNGR2, SYNGR3, SYNJ1, SYP, SYT1, SYT10
- SYT11, SYT12, SYT13, SYT15, SYT15B, SYT17, SYT2, SYT3, SYT4, SYT5, SYT6, SYT7, SYT8, SYT9, SYTL1, SYTL2, SYTL3, SYTL4, SYTL5, TAC1, TACR1, TACR2, TANGO2, TANGO6, TARDBP, TBX3, TCF7L2, TCIRG1, TFAP2B, TFR2, TGFB1, TGFB2, TGFB3, TGM2, TLR2, TLR4, TM7SF3, TMED10, TMED2, TMEM132A, TMEM167A, TMEM167B, TMEM38B, TMEM63B, TMEM79, TMF1, TNF, TNFAIP2, TNFRSF11A, TNFRSF1A
- TNFRSF1B, TNFSF11, TPCN2, TPH1, TPRG1L, TRAPPC11, TRARG1, TREM2, TRH, TRIM72, TRPA1, TRPM4, TRPM5, TRPV4, TRPV6, TSG101, TSPAN18, TSPO, TSPOAP1, TTN, TUNAR, TVP23A, TVP23B, TVP23C, TXLNA, TYRO3, UBE2Q1, UCN, UCN3, UCP2, UNC13A, UNC13B, UNC13C, UNC13D, UQCC2, USE1, VAMP2, VAMP3, VAMP7, VAMP8, VEGFC, VGF, VIP, VPS11, VPS13A, VPS18, VPS35, VPS4A, VPS4B, VSNL1
- VTI1B, WASH2P, WASH3P, WASH4P, WASH6P, WASHC1, WASHC3, WDR41, WIPF3, WLS, WNK4, WNT7A, YKT6, ZBED6, ZP3, ZP4